starch degradation V (MetaCyc pathway)

7 reactions in ModelSEED biochemistry, ordered through shared intermediates.

1. Phosphate => Glucose-1-phosphate
  1,4-alpha-D-Glucan:orthophosphate alpha-D-glucosyltransferase, rxn06049; EC 2.4.1.1, 2.4.1.30, 2.4.1.333, 2.4.1.97; dG'0 -63.3 +/- 1.5 kcal/mol (dGPredictor)
2. Glucose-1-phosphate <=> D-glucose-6-phosphate
  alpha-D-Glucose 1-phosphate 1,6-phosphomutase, rxn00704; EC 5.4.2.2, 5.4.2.5; dG'0 -1.7 +/- 0.6 kcal/mol (openTECR)
3. H2O + Starch <=> Maltose + D-Glucose + Maltodextrins
  alpha-amylase, rxn22515; EC 3.2.1.-
4. alpha-D-Glucose => Maltose
  4-alpha-glucosyltransferase, rxn22517; EC 2.4.1.25
5. H2O + Starch <=> D-Glucose + Maltose + Maltodextrins
  alpha-amylase, rxn45644
6. D-Glucose => Maltose
  unnamed reaction, rxn42841; dG'0 -63.5 +/- 1.7 kcal/mol (dGPredictor)
7. Glucose-1-phosphate <=> alpha-D-Glucose 6-phosphate
  phosphoglucose mutase, rxn20583; EC 5.4.2.2; dG'0 -1.7 +/- 0.6 kcal/mol (openTECR)

Classes: Starch Degradation; Polysaccharide Degradation; Polymeric Compound Degradation; Carbohydrate Degradation; Degradation/Utilization/Assimilation